# CDH2
Organism: Homo sapiens
Protein name: Cadherin-2

Receptors in cell-cell communication lists:
CDH2 (Cadherin-2): listed by CellChatDB v2, CellPhoneDB v5, ConnectomeDB2025, NicheNet v1, NicheNet v2; CDH signalling; cell-cell contact; KEGG: hsa04514; Adhesion by Cadherin; adhesion-adhesion; PMID 12095980
CDH4 (Cadherin-4): listed by ConnectomeDB2025, NicheNet v1; inferred from the human pair; predicted; PMID 10662782
CDON (Cell adhesion molecule-related/down-regulated by oncogenes): listed by NicheNet v1, NicheNet v2; predicted
ASTN1 (Astrotactin-1): listed by ConnectomeDB2025; inferred from the human pair; PMID 30262652
BOC (Brother of CDO): listed by NicheNet v1; predicted
CDH11 (Cadherin-11): listed by NicheNet v1; predicted
DDR1 (Epithelial discoidin domain-containing receptor 1): listed by NicheNet v1; predicted
DDR2 (Discoidin domain-containing receptor 2): listed by NicheNet v1; predicted
FCER2 (Low affinity immunoglobulin epsilon Fc receptor): listed by CellPhoneDB v5; Adhesion by Cadherin; ligand-receptor
FGFR4 (Fibroblast growth factor receptor 4): listed by NicheNet v1; predicted
GRIK1 (Glutamate receptor ionotropic, kainate 1): listed by NicheNet v1; predicted
GRIK2 (Glutamate receptor ionotropic, kainate 2): listed by NicheNet v1; predicted
GRIN1 (Glutamate receptor ionotropic, NMDA 1): listed by NicheNet v1; predicted
GRIN2B (Glutamate receptor ionotropic, NMDA 2B): listed by NicheNet v1; predicted
GRIN2D (Glutamate receptor ionotropic, NMDA 2D): listed by NicheNet v1; predicted
KLRG1 (Killer cell lectin-like receptor subfamily G member 1): listed by ConnectomeDB2025; inferred from the human pair; PMID 16461340, 19855082
LRP5 (Low-density lipoprotein receptor-related protein 5): listed by NicheNet v1; predicted
LRP6 (Low-density lipoprotein receptor-related protein 6): listed by NicheNet v1; predicted
NEO1 (Neogenin): listed by NicheNet v1; predicted
NTRK1 (High affinity nerve growth factor receptor): listed by NicheNet v1; predicted
PTPN6 (Tyrosine-protein phosphatase non-receptor type 6): listed by NicheNet v1; predicted
PTPRB (Receptor-type tyrosine-protein phosphatase beta): listed by NicheNet v1; predicted
PTPRC (Receptor-type tyrosine-protein phosphatase C): listed by NicheNet v1; predicted
PTPRG (Receptor-type tyrosine-protein phosphatase gamma): listed by NicheNet v1; predicted
PTPRK (Receptor-type tyrosine-protein phosphatase kappa): listed by NicheNet v1; predicted
PTPRM (Receptor-type tyrosine-protein phosphatase mu): listed by NicheNet v1; predicted
PTPRO (Receptor-type tyrosine-protein phosphatase O): listed by NicheNet v1; predicted
PTPRR (Receptor-type tyrosine-protein phosphatase R): listed by NicheNet v1; predicted
RYK (Inactive tyrosine-protein kinase RYK): listed by NicheNet v1; predicted